Pathway figure: Extracellular signal-regulated kinase regulates microglial immune responses in Alzheimer’s disease
Paper: Extracellular signal-regulated kinase regulates microglial immune responses in Alzheimer’s disease. Michael J. Chen, et al. J Neurosci Res. ;99(6):1704-1721. PMC8919593, F8
Text mining of the figure suggests these Homo sapiens genes: FAS, ATF2, JUN, CTRL

Caption: Phosphoproteomics reveals progressively upregulated flux through MAPK pathway in asymptomatic Alzheimer’s disease (AD) and cognitively impaired AD cases. Colored circles represent fold-change of each detected phosphoprotein protein compared to control cases (six non-AD control, six asymptomatic AD, and six symptomatic AD cases)
